Reaction: S-adenosyl-L-homocysteine (MNXM1102167) + H(+) (MNXM1) + caffeine (MNXM680) = (S)-S-adenosyl-L-methionine (MNXM1363766) + 1,7-dimethylxanthine (MNXM758)
Mass and charge balanced.
Compounds:
- S-adenosyl-L-homocysteine (MNXM1102167; chebi:57856), C14H20N6O5S, charge 0, SMILES NC1=NC=NC2=C1N=CN2[C@@H]1O[C@H](CSCC[C@H]([NH3+])C(=O)[O-])[C@@H](O)[C@H]1O
- H(+) (MNXM1; mnx:PROTON), H, charge 1, SMILES [H+]
- caffeine (MNXM680; chebi:27732), C8H10N4O2, charge 0, SMILES CN1C=NC2=C1C(=O)N(C)C(=O)N2C
- (S)-S-adenosyl-L-methionine (MNXM1363766; chebi:142094), C15H23N6O5S, charge 1, SMILES C[S@@+](CC[C@H]([NH3+])C(=O)[O-])C[C@H]1O[C@@H](N2C=NC3=C2N=CN=C3N)[C@H](O)[C@@H]1O
- 1,7-dimethylxanthine (MNXM758; chebi:25858), C7H8N4O2, charge 0, SMILES CN1C=NC2=C1C(=O)N(C)C(=O)N2

The same reaction in each source database:
- SABIO-RK: S-Adenosyl-L-methionine + 1,7-Dimethylxanthine = S-Adenosyl-L-homocysteine + Caffeine

Names: theobromine synthase; caffeine synthase
EC numbers: 2.1.1.159 (theobromine synthase); 2.1.1.160 (caffeine synthase)
Source identifiers: SABIO-RK 14236
MetaNetX MNXR196072
